Pathway: UDP-N-acetyl-alpha-D-glucosamine biosynthesis
Organism: Clostridium perfringens (strain 13 / Type A)

Class: Nucleotide-sugar biosynthesis

Sub-pathway: N-acetyl-alpha-D-glucosamine 1-phosphate from alpha-D-glucosamine 6-phosphate (route II)
Step 2 of 2: Bifunctional protein GlmU, gene glmU (CPE2490), UniProt Q8XHJ3, EC 2.7.7.23, 2.3.1.157
  alpha-D-glucosamine 1-phosphate + acetyl-CoA = N-acetyl-alpha-D-glucosamine 1-phosphate + CoA + H(+) [RHEA:13725]
  N-acetyl-alpha-D-glucosamine 1-phosphate + UTP + H(+) = UDP-N-acetyl-alpha-D-glucosamine + diphosphate [RHEA:13509]
  Cofactors: Mg(2+)
  Location: Cytoplasm
  Evidence for the pathway: by sequence model

Sub-pathway: UDP-N-acetyl-alpha-D-glucosamine from N-acetyl-alpha-D-glucosamine 1-phosphate
Step 1 of 1: Bifunctional protein GlmU, gene glmU (CPE2490), UniProt Q8XHJ3, EC 2.7.7.23, 2.3.1.157
  alpha-D-glucosamine 1-phosphate + acetyl-CoA = N-acetyl-alpha-D-glucosamine 1-phosphate + CoA + H(+) [RHEA:13725]
  N-acetyl-alpha-D-glucosamine 1-phosphate + UTP + H(+) = UDP-N-acetyl-alpha-D-glucosamine + diphosphate [RHEA:13509]
  Cofactors: Mg(2+)
  Location: Cytoplasm
  Evidence for the pathway: by sequence model
